Biosynthetic pathway for avermectin
Effects of heavy‐ion beam irradiation on avermectin B1a and its analogues production by Streptomyces avermitilis . Shuyang Wang, et al. Eng Life Sci. 2018 Oct;18(10):711-720. PMC6999553, F4

Schematic of biosynthetic pathway for avermectin. The enzymes marked in yellow or green were studied in this work. Green means regulator: AveI is the global regulator, AveR is the pathway‐specific regulator.
